Curated chemical-gene interactions, Comparative Toxicogenomics Database
Organism: Rattus norvegicus

Interactions in context:
- AKR1C13 protein results in increased metabolism of [the compound co-treated with NAD] (PMID 16788056)
- AKR1C13 protein results in increased reduction of the compound (PMID 16788056)

Compound: 4-chlorobenzaldehyde (MeSH C052044)
